MNXR97305: Omega-3 desaturase (18:3(9Z,12Z,15Z)/16:4(4Z,7Z,10Z,13Z)) (DGDG)

Reaction: Digalactosyldiacylglycerol (1-(9Z,12Z,15Z)-octadecatrienoyl,2-(7Z,10Z,13Z)-hexadecatrienoyl, 18:3(9Z,12Z,15Z)/16:3(7Z,10Z,13Z)) (MNXM146279) + an oxidized ferredoxin [iron-sulfur] cluster (MNXM178) + O2 (MNXM735438) + 4 NADPH (MNXM738702) = Digalactosyldiacylglycerol (1-(9Z,12Z,15Z)-octadecatrienoyl,2-(4Z,7Z,10Z,13Z)-hexadecatetraenoyl, 18:3(9Z,12Z,15Z)/16:4(4Z,7Z,10Z,13Z)) (MNXM146385) + a reduced ferredoxin [iron-sulfur] cluster (MNXM169) + 4 NADP(+) (MNXM5) + 2 H2O (WATER)
Not balanced or not checked.
Compounds:
- Digalactosyldiacylglycerol (1-(9Z,12Z,15Z)-octadecatrienoyl,2-(7Z,10Z,13Z)-hexadecatrienoyl, 18:3(9Z,12Z,15Z)/16:3(7Z,10Z,13Z)) (MNXM146279; biggM:dgdg1839Z12Z15Z1637Z10Z13Z)
- an oxidized ferredoxin [iron-sulfur] cluster (MNXM178; metacycM:Oxidized-ferredoxins), Fe2S2*8, charge 2, SMILES [*][*][Fe+3]1([*][*])[S-2][Fe+3]([*][*])([*][*])[S-2]1
- O2 (MNXM735438; chebi:15379), O2, charge 0, SMILES O=O
- NADPH (MNXM738702; chebi:57783), C21H26N7O17P3, charge -4, SMILES NC(=O)C1=CN([C@@H]2O[C@H](COP(=O)([O-])OP(=O)([O-])OC[C@H]3O[C@@H](N4C=NC5=C4N=CN=C5N)[C@H](OP(=O)([O-])[O-])[C@@H]3O)[C@@H](O)[C@H]2O)C=CC1
- Digalactosyldiacylglycerol (1-(9Z,12Z,15Z)-octadecatrienoyl,2-(4Z,7Z,10Z,13Z)-hexadecatetraenoyl, 18:3(9Z,12Z,15Z)/16:4(4Z,7Z,10Z,13Z)) (MNXM146385; biggM:dgdg1839Z12Z15Z1644Z7Z10Z13Z)
- a reduced ferredoxin [iron-sulfur] cluster (MNXM169; metacycM:Reduced-ferredoxins), Fe2S2*8, charge 1, SMILES [*][*][Fe+2]1([*][*])[S-2][Fe+3]([*][*])([*][*])[S-2]1
- NADP(+) (MNXM5; chebi:58349), C21H25N7O17P3, charge -3, SMILES NC(=O)C1=CC=C[N+]([C@@H]2O[C@H](COP(=O)([O-])OP(=O)([O-])OC[C@H]3O[C@@H](N4C=NC5=C4N=CN=C5N)[C@H](OP(=O)([O-])[O-])[C@@H]3O)[C@@H](O)[C@H]2O)=C1
- H2O (WATER; mnx:WATER), H2O, charge 0, SMILES [H]O[H]

The same reaction in each source database:
- BiGG DGDGW3DS1839Z12Z15Z1644Z7Z10Z13Z (Omega-3 desaturase (18:3(9Z,12Z,15Z)/16:4(4Z,7Z,10Z,13Z)) (DGDG)): Digalactosyldiacylglycerol (1-(9Z,12Z,15Z)-octadecatrienoyl,2-(4Z,7Z,10Z,13Z)-hexadecatetraenoyl, 18:3(9Z,12Z,15Z)/16:4(4Z,7Z,10Z,13Z)) + Reduced ferredoxin + 2 H2O H2O + 4 Nicotinamide adenine dinucleotide phosphate = Digalactosyldiacylglycerol (1-(9Z,12Z,15Z)-octadecatrienoyl,2-(7Z,10Z,13Z)-hexadecatrienoyl, 18:3(9Z,12Z,15Z)/16:3(7Z,10Z,13Z)) + Oxidized ferredoxin + 4 Nicotinamide adenine dinucleotide phosphate - reduced + O2 O2
- ModelSEED rxn34923 (omega-3 desaturase (18:3(9Z,12Z,15Z)/16:4(4Z,7Z,10Z,13Z)) (DGDG); R_DGDGW3DS1839Z12Z15Z1644Z7Z10Z13Z): 4 NADPH + O2 + Oxidizedferredoxin + Digalactosyldiacylglycerol (1-(9Z,12Z,15Z)-octadecatrienoyl,2-(7Z,10Z,13Z)-hexadecatrienoyl, 18:3(9Z,12Z,15Z)/16:3(7Z,10Z,13Z)) = 2 H2O + 4 NADP + Reducedferredoxin + Digalactosyldiacylglycerol (1-(9Z,12Z,15Z)-octadecatrienoyl,2-(4Z,7Z,10Z,13Z)-hexadecatetraenoyl, 18:3(9Z,12Z,15Z)/16:4(4Z,7Z,10Z,13Z))
